Reaction: Pe hs 16 0 18 0 + L-serine = Ps hs 16 0 18 0 + ethanolamine
Not balanced or not checked.
Compounds:
- Pe hs 16 0 18 0 (MNXM148408; biggM:pe_hs_16_0_18_0)
- L-serine (MNXM737787; chebi:33384), C3H7NO3, charge 0, SMILES [NH3+][C@@H](CO)C(=O)[O-]
- Ps hs 16 0 18 0 (MNXM148479; biggM:ps_hs_16_0_18_0)
- ethanolamine (MNXM218; chebi:57603), C2H8NO, charge 1, SMILES [NH3+]CCO

The same reaction in each source database:
- BiGG: Ethanolamine + Ps hs 16 0 18 0[c] = L-Serine + Pe hs 16 0 18 0[c]

Names: PSSA2 hs 16 0 18 0

Source identifiers: BiGG PSSA2_hs_16_0_18_0
MetaNetX MNXR103293
